S1pr1 (MGI:MGI:1096355)
GO-CAM causal activity model. Organism: Mus musculus.

Annotated activities:
- S1pr1 acts causally upstream of or within positive regulation of cell population proliferation [PMID 16314531]
- S1pr1 acts causally upstream of or within brain development (results in development of brain) [PMID 16314531]
- S1pr1 acts causally upstream of or within adenylate cyclase-inhibiting G protein-coupled receptor signaling pathway [PMID 11443127]
- S1pr1 acts causally upstream of or within angiogenesis [PMID 15371328]
- S1pr1 acts causally upstream of or within regulation of cell adhesion [PMID 15371328]
- S1pr1 acts causally upstream of or within leukocyte chemotaxis [PMID 25348153]
Other statements:
- S1pr1 (located in external side of plasma membrane (part of thymocyte)) [PMID 18836449]